Organism: Mus musculus
Source: PhosphoSitePlus regulatory sites

Modified sites with a known effect (1):
- S334 phosphorylation: TYRIGHHsTSDDSSA | domain E1_dh | function: activity, inhibited | note: decrease in plasma BCAA concentration | PMID 24895126

Protein: Bckdha (branched chain ketoacid dehydrogenase E1, alpha polypeptide)
Protein type: Amino Acid Metabolism - valine, leucine and isoleucine degradation; EC 1.2.4.4; Lyase; Mitochondrial; Oxidoreductase
UniProt: P50136
